Organism: Homo sapiens
Source: DisGeNet, disease

Members (157):
1. ABCB1, AHR, AKR1B10, AKT1, AKT2, APC, APOBEC3A, APOBEC3B, ARHGAP45, ARID1A, ATF2, ATM, ATR, AURKA, BAP1, BARD1, BIRC6, BLM, BMPR1A, BRAF, BRCA1, BRCA2, BRIP1, CAPN1, CAT, CCND1, CCND2, CCND3, CCNE1, CD274, CDH1, CDK4, CDK6, CDKN1A, CDKN1B, CDKN2A, CDKN2B, CDKN2C, CHEK2, CITED2, CRLF2, CSF1R, CTNNB1, CUX1, DCUN1D3, DICER1, DLC1, DNAJC10, DPYD, EGFR
2. ENOX2, EPHA2, EPHA3, ERBB2, ERBB3, ERCC1, ESR1, FANCC, FASN, FGFR1, FH, FLCN, G6PD, GLP1R, GNAS, GPR55, GPX3, GSTO1, GSTT1, HMGA2, HRAS, HSF1, ID1, IL18, IL1B, IL2, KCNH2, KDM6A, KDR, KIT, KRAS, LCN2, LIN28A, LIN28B, LTF, MAP2K1, MAX, MDM2, MEN1, MET, MITF, MLH1, MRE11, MSH2, MSH3, MSH6, MSLN, MTOR, MUTYH, MYC
3. MYOD1, NAT1, NBN, NF1, NOS3, NOTCH1, NQO1, NRAS, NT5C2, OCLN, PALB2, PDIA3, PIK3CA, PIK3R1, PLAUR, PLEKHS1, PMS2, PPARA, PTEN, PTGS2, RAD50, RAD51C, RAD51D, RET, SDHA, SDHAF2, SDHB, SDHC, SDHD, SETD2, SF3B1, SKP2, SLC5A5, SMAD4, SOD2, SRF, SST, STK11, SUZ12, TERT, TMEM127, TNFRSF10A, TOP1, TP53, TPMT, TRPV1, TSC1, TSC2, UGT1A1, VDR
4. VEGFA, VHL, WDR74, WRAP53, WRN, XRCC2, YY1

Category: Malignant Neoplasms